# Plasma kallikrein (gene KLKB1, UniProt P03952, HMDBP02080, locus 4q35); also called Fletcher factor, Kininogenin, Plasma kallikrein heavy chain, Plasma kallikrein light chain, Plasma prekallikrein

Organism: Homo sapiens
Type: enzyme
EC: 3.4.21.34
Location: Secreted
General function: Involved in serine-type endopeptidase activity
Specific function: The enzyme cleaves Lys-Arg and Arg-Ser bonds. It activates, in a reciprocal reaction, factor XII after its binding to a negatively charged surface. It also releases bradykinin from HMW kininogen and may also play a role in the renin-angiotensin system by converting prorenin into renin
Domains: Trypsin (PF00089), PAN_1 (PF00024)

## Pathways
Acenocoumarol Action Pathway (SMP00269); Alteplase Action Pathway (SMP00280); Aminocaproic Acid Action Pathway (SMP00286); Anistreplase Action Pathway (SMP00281); Aprotinin Action Pathway (SMP00288); Ardeparin Action Pathway (SMP00275); Argatroban Action Pathway (SMP00276); Bivalirudin Action Pathway (SMP00277); Coagulation (SMP00586); Dicoumarol Action Pathway (SMP00656); Dicumarol Action Pathway (SMP00270); Enoxaparin Action Pathway (SMP00272); Fondaparinux Action Pathway (SMP00273); Heparin Action Pathway (SMP00274); Lepirudin Action Pathway (SMP00278); Phenindione Action Pathway (SMP00655); Phenprocoumon Action Pathway (SMP00271); Reteplase Action Pathway (SMP00285); Streptokinase Action Pathway (SMP00282); Tenecteplase Action Pathway (SMP00283); Tranexamic Acid Action Pathway (SMP00287); Urokinase Action Pathway (SMP00284); Warfarin Action Pathway (SMP00268); Ximelagatran Action Pathway (SMP00279)

## Associated metabolites
Bradykinin

## Gene Ontology
Component: extracellular region
Function: peptidase activity; peptidase activity, acting on l-amino acid peptides; endopeptidase activity; serine-type endopeptidase activity; hydrolase activity; catalytic activity
Process: multicellular organismal process; regulation of body fluid levels; hemostasis; blood coagulation; macromolecule metabolic process; metabolic process; proteolysis; protein metabolic process

## References
PMID 19159218, PMID 14702039, PMID 15489334, PMID 16335952, PMID 12754519, PMID 3521732, PMID 11031105, PMID 1998666, PMID 14652634, PMID 17598838